A KEGG ortholog group

## Reactions catalysed
  UDP-4-amino-4,6-dideoxy-N-acetyl-beta-L-idosamine + Acetyl-CoA <=> UDP-2,4-diacetamido-2,4,6-trideoxy-beta-L-idose + CoA (R12561)

## Pathways
  O-Antigen nucleotide sugar biosynthesis (map00541)
  Metabolic pathways (map01100)
  Biosynthesis of nucleotide sugars (map01250)

## Modules
  CMP-8eLeg5Ac7Ac biosynthesis, UDP-GlcNAc => CMP-8eLeg5Ac7Ac (M01008)

This ortholog is UDP-4-amino-4,6-dideoxy-N-acetyl-beta-L-idosamine acetyltransferase.
KEGG ortholog K24281
Symbol: elg5
EC: 2.3.1.-

## Cross-references
  COG: COG0663

## References
  Perepelov AV et al. Structure of the O-antigen and characterization of the O-antigen gene cluster of Escherichia coli O108 containing 5,7-diacetamido-3,5,7,9-tetradeoxy-L-glycero-D-galacto-non-2-ulosonic (8-epilegionaminic) acid. Biochemistry (Mosc) 75:19-24 (2010) doi:10.1134/s0006297910010037
  DebRoy C et al. Comparison of O-Antigen Gene Clusters of All O-Serogroups of Escherichia coli and Proposal for Adopting a New Nomenclature for O-Typing. PLoS One 11:e0147434 (2016) doi:10.1371/journal.pone.0147434
